Protein: FOXP3 (forkhead box P3)
Species: Homo sapiens
Database: PhosphoSitePlus regulatory sites
Protein type: C2H2-type zinc finger protein; Cell cycle regulation; DNA-binding; Transcription factor
UniProt: Q9BZS1

Modified sites with a known effect (20):
- K31 ubiquitylation: PSWRAAPkASDLLGA | function: protein stabilization | PMID 30389786
- K31 acetylation: PSWRAAPkASDLLGA | function: protein stabilization | PMID 23644046
- K179 acetylation: PNPSAPRkDSTLSAV | function: protein stabilization | PMID 23644046
- K200 ubiquitylation: LLANGVCkWPGCEKV | function: protein stabilization | PMID 30389786
- K227 acetylation: ADHLLDEkGRAQCLL | domain FOXP-CC | function: protein stabilization | PMID 23644046
- K250 acetylation: EQQLVLEkEKLSAMQ | domain FOXP-CC | function: protein stabilization | PMID 23644046
- K250 ubiquitylation: EQQLVLEkEKLSAMQ | function: protein stabilization | PMID 30389786
- K252 acetylation: QLVLEKEkLSAMQAH | domain FOXP-CC | function: protein stabilization | PMID 23644046
- K263 ubiquitylation: MQAHLAGkMALTKAS | function: protein stabilization | PMID 30389786
- K268 ubiquitylation: AGKMALTkASSVASS | function: protein stabilization | PMID 30389786
- K268 acetylation: AGKMALTkASSVASS | function: protein stabilization | PMID 23644046
- S270 phosphorylation: KMALTKAsSVASSDK | function: protein degradation; ubiquitination | PMID 27432879
- S274 phosphorylation: TKASSVAsSDKGSCC | function: protein degradation; ubiquitination | PMID 27432879
- Y342 phosphorylation: NMRPPFTyATLIRWA | domain Forkhead | function: activity, induced | process: carcinogenesis, inhibited; transcription, induced; transcription, inhibited | PMID 24155921; 30011797; 34768829
- K356 ubiquitylation: AILEAPEkQRTLNEI | domain Forkhead | function: protein degradation; ubiquitination | PMID 27432879
- K382 ubiquitylation: RNHPATWkNAIRHNL | function: protein stabilization | PMID 30389786
- K393 ubiquitylation: RHNLSLHkCFVRVES | domain Forkhead | function: protein stabilization | PMID 30389786
- K416 ubiquitylation: DELEFRKkRSQRPSR | function: protein stabilization | PMID 30389786
- S418 phosphorylation: LEFRKKRsQRPSRCS | domain Forkhead | function: phosphorylation | process: cell growth, inhibited; transcription, induced | other binding: DNA (induced) | note: UBC9 transcription induced | PMID 23396208; 25096571; 30011797
- S422 phosphorylation: KKRSQRPsRCSNPTP | function: molecular association, regulation | process: transcription, inhibited | other binding: DNA (disrupted) | PMID 25096571
